methacrylaldehyde (part 26 of 27)
Homo sapiens, Comparative Toxicogenomics Database, MeSH C039175

- [Acrolein co-treated with methacrylaldehyde co-treated with alpha-pinene co-treated with Ozone] results in increased expression of and results in increased oxidation of WDR1 mRNA (PMID 32699268)
- [Air Pollutants results in increased abundance of [Acrolein co-treated with methacrylaldehyde co-treated with alpha-pinene co-treated with Ozone]] which results in increased expression of and results in increased oxidation of WDR1 mRNA (PMID 32699268)
- [Acrolein co-treated with methacrylaldehyde co-treated with alpha-pinene co-treated with Ozone] results in increased oxidation of WDR11 mRNA (PMID 32699268)
- [Air Pollutants results in increased abundance of [Acrolein co-treated with methacrylaldehyde co-treated with alpha-pinene co-treated with Ozone]] which results in increased oxidation of WDR11 mRNA (PMID 32699268)
- [Acrolein co-treated with methacrylaldehyde co-treated with alpha-pinene co-treated with Ozone] results in increased oxidation of WDR13 mRNA (PMID 32699268)
- [Air Pollutants results in increased abundance of [Acrolein co-treated with methacrylaldehyde co-treated with alpha-pinene co-treated with Ozone]] which results in increased oxidation of WDR13 mRNA (PMID 32699268)
- [Acrolein co-treated with methacrylaldehyde co-treated with alpha-pinene co-treated with Ozone] results in increased oxidation of WDR18 mRNA (PMID 32699268)
- [Air Pollutants results in increased abundance of [Acrolein co-treated with methacrylaldehyde co-treated with alpha-pinene co-treated with Ozone]] which results in increased oxidation of WDR18 mRNA (PMID 32699268)
- [Acrolein co-treated with methacrylaldehyde co-treated with alpha-pinene co-treated with Ozone] affects the expression of WDR37 mRNA (PMID 32699268)
- [Acrolein co-treated with methacrylaldehyde co-treated with Ozone] affects the expression of WDR37 mRNA (PMID 32845096)
- [Air Pollutants results in increased abundance of [Acrolein co-treated with methacrylaldehyde co-treated with alpha-pinene co-treated with Ozone]] which affects the expression of WDR37 mRNA (PMID 32699268)
- [Acrolein co-treated with methacrylaldehyde co-treated with alpha-pinene co-treated with Ozone] results in increased expression of WDR4 mRNA (PMID 32699268)
- [Air Pollutants results in increased abundance of [Acrolein co-treated with methacrylaldehyde co-treated with alpha-pinene co-treated with Ozone]] which results in increased expression of WDR4 mRNA (PMID 32699268)
- [Acrolein co-treated with methacrylaldehyde co-treated with alpha-pinene co-treated with Ozone] results in increased oxidation of WDR43 mRNA (PMID 32699268)
- [Acrolein co-treated with methacrylaldehyde co-treated with Ozone] results in increased oxidation of WDR43 mRNA (PMID 32845096)
- [Air Pollutants results in increased abundance of [Acrolein co-treated with methacrylaldehyde co-treated with alpha-pinene co-treated with Ozone]] which results in increased oxidation of WDR43 mRNA (PMID 32699268)
- [Acrolein co-treated with methacrylaldehyde co-treated with alpha-pinene co-treated with Ozone] results in decreased expression of WDR44 mRNA (PMID 32699268)
- [Air Pollutants results in increased abundance of [Acrolein co-treated with methacrylaldehyde co-treated with alpha-pinene co-treated with Ozone]] which results in decreased expression of WDR44 mRNA (PMID 32699268)
- [Acrolein co-treated with methacrylaldehyde co-treated with alpha-pinene co-treated with Ozone] results in increased oxidation of WDR45B mRNA (PMID 32699268)
- [Air Pollutants results in increased abundance of [Acrolein co-treated with methacrylaldehyde co-treated with alpha-pinene co-treated with Ozone]] which results in increased oxidation of WDR45B mRNA (PMID 32699268)
- [Acrolein co-treated with methacrylaldehyde co-treated with alpha-pinene co-treated with Ozone] results in increased oxidation of WDR47 mRNA (PMID 32699268)
- [Air Pollutants results in increased abundance of [Acrolein co-treated with methacrylaldehyde co-treated with alpha-pinene co-treated with Ozone]] which results in increased oxidation of WDR47 mRNA (PMID 32699268)
- [Acrolein co-treated with methacrylaldehyde co-treated with alpha-pinene co-treated with Ozone] results in increased oxidation of WDR6 mRNA (PMID 32699268)
- [Air Pollutants results in increased abundance of [Acrolein co-treated with methacrylaldehyde co-treated with alpha-pinene co-treated with Ozone]] which results in increased oxidation of WDR6 mRNA (PMID 32699268)
- [Acrolein co-treated with methacrylaldehyde co-treated with alpha-pinene co-treated with Ozone] results in increased expression of WDR75 mRNA (PMID 32699268)
- [Air Pollutants results in increased abundance of [Acrolein co-treated with methacrylaldehyde co-treated with alpha-pinene co-treated with Ozone]] which results in increased expression of WDR75 mRNA (PMID 32699268)
- [Acrolein co-treated with methacrylaldehyde co-treated with alpha-pinene co-treated with Ozone] results in increased oxidation of WDR90 mRNA (PMID 32699268)
- [Acrolein co-treated with methacrylaldehyde co-treated with Ozone] results in increased oxidation of WDR90 mRNA (PMID 32845096)
- [Air Pollutants results in increased abundance of [Acrolein co-treated with methacrylaldehyde co-treated with alpha-pinene co-treated with Ozone]] which results in increased oxidation of WDR90 mRNA (PMID 32699268)
- [Acrolein co-treated with methacrylaldehyde co-treated with alpha-pinene co-treated with Ozone] results in increased expression of WDSUB1 mRNA (PMID 32699268)
- [Acrolein co-treated with methacrylaldehyde co-treated with Ozone] results in increased expression of WDSUB1 mRNA (PMID 32845096)
- [Air Pollutants results in increased abundance of [Acrolein co-treated with methacrylaldehyde co-treated with alpha-pinene co-treated with Ozone]] which results in increased expression of WDSUB1 mRNA (PMID 32699268)
- [Acrolein co-treated with methacrylaldehyde co-treated with alpha-pinene co-treated with Ozone] results in increased oxidation of WLS mRNA (PMID 32699268)
- [Air Pollutants results in increased abundance of [Acrolein co-treated with methacrylaldehyde co-treated with alpha-pinene co-treated with Ozone]] which results in increased oxidation of WLS mRNA (PMID 32699268)
- [Acrolein co-treated with methacrylaldehyde co-treated with alpha-pinene co-treated with Ozone] affects the expression of WNT5A mRNA (PMID 32699268)
- [Air Pollutants results in increased abundance of [Acrolein co-treated with methacrylaldehyde co-treated with alpha-pinene co-treated with Ozone]] which affects the expression of WNT5A mRNA (PMID 32699268)
- [Acrolein co-treated with methacrylaldehyde co-treated with Ozone] results in decreased expression of WRNIP1 mRNA (PMID 32845096)
- [Acrolein co-treated with methacrylaldehyde co-treated with alpha-pinene co-treated with Ozone] results in increased oxidation of WSB2 mRNA (PMID 32699268)
- [Acrolein co-treated with methacrylaldehyde co-treated with Ozone] results in increased oxidation of WSB2 mRNA (PMID 32845096)
- [Air Pollutants results in increased abundance of [Acrolein co-treated with methacrylaldehyde co-treated with alpha-pinene co-treated with Ozone]] which results in increased oxidation of WSB2 mRNA (PMID 32699268)
- [Acrolein co-treated with methacrylaldehyde co-treated with Ozone] results in decreased expression of WWC2 mRNA (PMID 32845096)
- [Acrolein co-treated with methacrylaldehyde co-treated with alpha-pinene co-treated with Ozone] results in increased oxidation of WWP2 mRNA (PMID 32699268)
- [Air Pollutants results in increased abundance of [Acrolein co-treated with methacrylaldehyde co-treated with alpha-pinene co-treated with Ozone]] which results in increased oxidation of WWP2 mRNA (PMID 32699268)
- [Acrolein co-treated with methacrylaldehyde co-treated with alpha-pinene co-treated with Ozone] results in increased oxidation of XBP1 mRNA (PMID 32699268)
- [Air Pollutants results in increased abundance of [Acrolein co-treated with methacrylaldehyde co-treated with alpha-pinene co-treated with Ozone]] which results in increased oxidation of XBP1 mRNA (PMID 32699268)
- [Acrolein co-treated with methacrylaldehyde co-treated with alpha-pinene co-treated with Ozone] results in decreased expression of XIAP mRNA (PMID 32699268)
- [Air Pollutants results in increased abundance of [Acrolein co-treated with methacrylaldehyde co-treated with alpha-pinene co-treated with Ozone]] which results in decreased expression of XIAP mRNA (PMID 32699268)
- [Acrolein co-treated with methacrylaldehyde co-treated with alpha-pinene co-treated with Ozone] results in increased oxidation of XPC mRNA (PMID 32699268)
- [Air Pollutants results in increased abundance of [Acrolein co-treated with methacrylaldehyde co-treated with alpha-pinene co-treated with Ozone]] which results in increased oxidation of XPC mRNA (PMID 32699268)
- [Acrolein co-treated with methacrylaldehyde co-treated with alpha-pinene co-treated with Ozone] results in increased oxidation of XPNPEP1 mRNA (PMID 32699268)
- [Air Pollutants results in increased abundance of [Acrolein co-treated with methacrylaldehyde co-treated with alpha-pinene co-treated with Ozone]] which results in increased oxidation of XPNPEP1 mRNA (PMID 32699268)
- [Acrolein co-treated with methacrylaldehyde co-treated with alpha-pinene co-treated with Ozone] results in increased oxidation of XPO1 mRNA (PMID 32699268)
- [Air Pollutants results in increased abundance of [Acrolein co-treated with methacrylaldehyde co-treated with alpha-pinene co-treated with Ozone]] which results in increased oxidation of XPO1 mRNA (PMID 32699268)
- [Acrolein co-treated with methacrylaldehyde co-treated with alpha-pinene co-treated with Ozone] results in increased oxidation of XPO4 mRNA (PMID 32699268)
- [Air Pollutants results in increased abundance of [Acrolein co-treated with methacrylaldehyde co-treated with alpha-pinene co-treated with Ozone]] which results in increased oxidation of XPO4 mRNA (PMID 32699268)
- [Acrolein co-treated with methacrylaldehyde co-treated with alpha-pinene co-treated with Ozone] results in increased expression of XPO5 mRNA (PMID 32699268)
- [Air Pollutants results in increased abundance of [Acrolein co-treated with methacrylaldehyde co-treated with alpha-pinene co-treated with Ozone]] which results in increased expression of XPO5 mRNA (PMID 32699268)
- [Acrolein co-treated with methacrylaldehyde co-treated with alpha-pinene co-treated with Ozone] results in increased oxidation of XPO6 mRNA (PMID 32699268)
- [Air Pollutants results in increased abundance of [Acrolein co-treated with methacrylaldehyde co-treated with alpha-pinene co-treated with Ozone]] which results in increased oxidation of XPO6 mRNA (PMID 32699268)
- [Acrolein co-treated with methacrylaldehyde co-treated with alpha-pinene co-treated with Ozone] results in increased oxidation of XPO7 mRNA (PMID 32699268)
- [Acrolein co-treated with methacrylaldehyde co-treated with Ozone] results in increased oxidation of XPO7 mRNA (PMID 32845096)
- [Air Pollutants results in increased abundance of [Acrolein co-treated with methacrylaldehyde co-treated with alpha-pinene co-treated with Ozone]] which results in increased oxidation of XPO7 mRNA (PMID 32699268)
- [Acrolein co-treated with methacrylaldehyde co-treated with alpha-pinene co-treated with Ozone] results in increased oxidation of XRCC2 mRNA (PMID 32699268)
- [Air Pollutants results in increased abundance of [Acrolein co-treated with methacrylaldehyde co-treated with alpha-pinene co-treated with Ozone]] which results in increased oxidation of XRCC2 mRNA (PMID 32699268)
- [Acrolein co-treated with methacrylaldehyde co-treated with alpha-pinene co-treated with Ozone] results in increased oxidation of XRCC6 mRNA (PMID 32699268)
- [Air Pollutants results in increased abundance of [Acrolein co-treated with methacrylaldehyde co-treated with alpha-pinene co-treated with Ozone]] which results in increased oxidation of XRCC6 mRNA (PMID 32699268)
- [Acrolein co-treated with methacrylaldehyde co-treated with alpha-pinene co-treated with Ozone] results in decreased expression of YAF2 mRNA (PMID 32699268)
- [Air Pollutants results in increased abundance of [Acrolein co-treated with methacrylaldehyde co-treated with alpha-pinene co-treated with Ozone]] which results in decreased expression of YAF2 mRNA (PMID 32699268)
- [Acrolein co-treated with methacrylaldehyde co-treated with alpha-pinene co-treated with Ozone] results in decreased expression of and results in increased oxidation of YAP1 mRNA (PMID 32699268)
- [Air Pollutants results in increased abundance of [Acrolein co-treated with methacrylaldehyde co-treated with alpha-pinene co-treated with Ozone]] which results in decreased expression of and results in increased oxidation of YAP1 mRNA (PMID 32699268)
- [Acrolein co-treated with methacrylaldehyde co-treated with alpha-pinene co-treated with Ozone] results in decreased expression of YBX3 mRNA (PMID 32699268)
- [Air Pollutants results in increased abundance of [Acrolein co-treated with methacrylaldehyde co-treated with alpha-pinene co-treated with Ozone]] which results in decreased expression of YBX3 mRNA (PMID 32699268)
- [Acrolein co-treated with methacrylaldehyde co-treated with alpha-pinene co-treated with Ozone] results in increased oxidation of YES1 mRNA (PMID 32699268)
- [Air Pollutants results in increased abundance of [Acrolein co-treated with methacrylaldehyde co-treated with alpha-pinene co-treated with Ozone]] which results in increased oxidation of YES1 mRNA (PMID 32699268)
- [Acrolein co-treated with methacrylaldehyde co-treated with alpha-pinene co-treated with Ozone] results in increased oxidation of YIF1B mRNA (PMID 32699268)
- [Air Pollutants results in increased abundance of [Acrolein co-treated with methacrylaldehyde co-treated with alpha-pinene co-treated with Ozone]] which results in increased oxidation of YIF1B mRNA (PMID 32699268)
- [Acrolein co-treated with methacrylaldehyde co-treated with alpha-pinene co-treated with Ozone] results in increased expression of YPEL5 mRNA (PMID 32699268)
- [Air Pollutants results in increased abundance of [Acrolein co-treated with methacrylaldehyde co-treated with alpha-pinene co-treated with Ozone]] which results in increased expression of YPEL5 mRNA (PMID 32699268)
- [Acrolein co-treated with methacrylaldehyde co-treated with alpha-pinene co-treated with Ozone] results in increased expression of YTHDC1 mRNA (PMID 32699268)
- [Acrolein co-treated with methacrylaldehyde co-treated with Ozone] results in increased expression of YTHDC1 mRNA (PMID 32845096)
- [Air Pollutants results in increased abundance of [Acrolein co-treated with methacrylaldehyde co-treated with alpha-pinene co-treated with Ozone]] which results in increased expression of YTHDC1 mRNA (PMID 32699268)
- [Acrolein co-treated with methacrylaldehyde co-treated with Ozone] results in increased oxidation of YWHAQ mRNA (PMID 32845096)
- [Acrolein co-treated with methacrylaldehyde co-treated with alpha-pinene co-treated with Ozone] results in increased oxidation of YWHAZ mRNA (PMID 32699268)
- [Acrolein co-treated with methacrylaldehyde co-treated with Ozone] results in decreased expression of YWHAZ mRNA (PMID 32845096)
- [Air Pollutants results in increased abundance of [Acrolein co-treated with methacrylaldehyde co-treated with alpha-pinene co-treated with Ozone]] which results in increased oxidation of YWHAZ mRNA (PMID 32699268)
- [Acrolein co-treated with methacrylaldehyde co-treated with alpha-pinene co-treated with Ozone] results in increased oxidation of YY1 mRNA (PMID 32699268)
- [Air Pollutants results in increased abundance of [Acrolein co-treated with methacrylaldehyde co-treated with alpha-pinene co-treated with Ozone]] which results in increased oxidation of YY1 mRNA (PMID 32699268)
- [Acrolein co-treated with methacrylaldehyde co-treated with alpha-pinene co-treated with Ozone] results in decreased expression of YY1AP1 mRNA (PMID 32699268)
- [Acrolein co-treated with methacrylaldehyde co-treated with Ozone] results in decreased expression of YY1AP1 mRNA (PMID 32845096)
- [Air Pollutants results in increased abundance of [Acrolein co-treated with methacrylaldehyde co-treated with alpha-pinene co-treated with Ozone]] which results in decreased expression of YY1AP1 mRNA (PMID 32699268)
- [Acrolein co-treated with methacrylaldehyde co-treated with alpha-pinene co-treated with Ozone] results in decreased expression of and results in increased oxidation of ZBED1 mRNA (PMID 32699268)
- [Air Pollutants results in increased abundance of [Acrolein co-treated with methacrylaldehyde co-treated with alpha-pinene co-treated with Ozone]] which results in decreased expression of and results in increased oxidation of ZBED1 mRNA (PMID 32699268)
- [Acrolein co-treated with methacrylaldehyde co-treated with alpha-pinene co-treated with Ozone] results in decreased expression of ZBED6 mRNA (PMID 32699268)
- [Air Pollutants results in increased abundance of [Acrolein co-treated with methacrylaldehyde co-treated with alpha-pinene co-treated with Ozone]] which results in decreased expression of ZBED6 mRNA (PMID 32699268)
- [Acrolein co-treated with methacrylaldehyde co-treated with alpha-pinene co-treated with Ozone] results in increased oxidation of ZBTB22 mRNA (PMID 32699268)
- [Air Pollutants results in increased abundance of [Acrolein co-treated with methacrylaldehyde co-treated with alpha-pinene co-treated with Ozone]] which results in increased oxidation of ZBTB22 mRNA (PMID 32699268)
- [Acrolein co-treated with methacrylaldehyde co-treated with alpha-pinene co-treated with Ozone] results in decreased expression of ZBTB40 mRNA (PMID 32699268)
- [Air Pollutants results in increased abundance of [Acrolein co-treated with methacrylaldehyde co-treated with alpha-pinene co-treated with Ozone]] which results in decreased expression of ZBTB40 mRNA (PMID 32699268)
- [Acrolein co-treated with methacrylaldehyde co-treated with alpha-pinene co-treated with Ozone] results in decreased expression of ZBTB41 mRNA (PMID 32699268)
- [Air Pollutants results in increased abundance of [Acrolein co-treated with methacrylaldehyde co-treated with alpha-pinene co-treated with Ozone]] which results in decreased expression of ZBTB41 mRNA (PMID 32699268)
- [Acrolein co-treated with methacrylaldehyde co-treated with alpha-pinene co-treated with Ozone] results in decreased expression of and results in increased oxidation of ZBTB43 mRNA (PMID 32699268)
- [Air Pollutants results in increased abundance of [Acrolein co-treated with methacrylaldehyde co-treated with alpha-pinene co-treated with Ozone]] which results in decreased expression of and results in increased oxidation of ZBTB43 mRNA (PMID 32699268)
- [Acrolein co-treated with methacrylaldehyde co-treated with alpha-pinene co-treated with Ozone] results in decreased expression of ZC3H11A mRNA (PMID 32699268)
- [Air Pollutants results in increased abundance of [Acrolein co-treated with methacrylaldehyde co-treated with alpha-pinene co-treated with Ozone]] which results in decreased expression of ZC3H11A mRNA (PMID 32699268)
- [Acrolein co-treated with methacrylaldehyde co-treated with alpha-pinene co-treated with Ozone] results in decreased expression of ZC3H12A mRNA (PMID 32699268)
- [Air Pollutants results in increased abundance of [Acrolein co-treated with methacrylaldehyde co-treated with alpha-pinene co-treated with Ozone]] which results in decreased expression of ZC3H12A mRNA (PMID 32699268)
- [Acrolein co-treated with methacrylaldehyde co-treated with alpha-pinene co-treated with Ozone] results in decreased expression of ZC3H12C mRNA (PMID 32699268)
- [Air Pollutants results in increased abundance of [Acrolein co-treated with methacrylaldehyde co-treated with alpha-pinene co-treated with Ozone]] which results in decreased expression of ZC3H12C mRNA (PMID 32699268)
- [Acrolein co-treated with methacrylaldehyde co-treated with alpha-pinene co-treated with Ozone] results in increased oxidation of ZC3H7A mRNA (PMID 32699268)
- [Air Pollutants results in increased abundance of [Acrolein co-treated with methacrylaldehyde co-treated with alpha-pinene co-treated with Ozone]] which results in increased oxidation of ZC3H7A mRNA (PMID 32699268)
- [Acrolein co-treated with methacrylaldehyde co-treated with alpha-pinene co-treated with Ozone] results in increased expression of ZC3HC1 mRNA (PMID 32699268)
- [Air Pollutants results in increased abundance of [Acrolein co-treated with methacrylaldehyde co-treated with alpha-pinene co-treated with Ozone]] which results in increased expression of ZC3HC1 mRNA (PMID 32699268)
- [Acrolein co-treated with methacrylaldehyde co-treated with alpha-pinene co-treated with Ozone] results in decreased expression of ZCCHC7 mRNA (PMID 32699268)
- [Air Pollutants results in increased abundance of [Acrolein co-treated with methacrylaldehyde co-treated with alpha-pinene co-treated with Ozone]] which results in decreased expression of ZCCHC7 mRNA (PMID 32699268)
- [Acrolein co-treated with methacrylaldehyde co-treated with alpha-pinene co-treated with Ozone] results in increased oxidation of ZDBF2 mRNA (PMID 32699268)
- [Air Pollutants results in increased abundance of [Acrolein co-treated with methacrylaldehyde co-treated with alpha-pinene co-treated with Ozone]] which results in increased oxidation of ZDBF2 mRNA (PMID 32699268)
- [Acrolein co-treated with methacrylaldehyde co-treated with alpha-pinene co-treated with Ozone] results in increased oxidation of ZDHHC20 mRNA (PMID 32699268)
- [Air Pollutants results in increased abundance of [Acrolein co-treated with methacrylaldehyde co-treated with alpha-pinene co-treated with Ozone]] which results in increased oxidation of ZDHHC20 mRNA (PMID 32699268)
- [Acrolein co-treated with methacrylaldehyde co-treated with alpha-pinene co-treated with Ozone] results in increased oxidation of ZDHHC5 mRNA (PMID 32699268)
- [Air Pollutants results in increased abundance of [Acrolein co-treated with methacrylaldehyde co-treated with alpha-pinene co-treated with Ozone]] which results in increased oxidation of ZDHHC5 mRNA (PMID 32699268)
- [Acrolein co-treated with methacrylaldehyde co-treated with alpha-pinene co-treated with Ozone] results in decreased expression of and results in increased oxidation of ZEB1 mRNA (PMID 32699268)
- [Acrolein co-treated with methacrylaldehyde co-treated with Ozone] results in decreased expression of ZEB1 mRNA (PMID 32845096)
- [Air Pollutants results in increased abundance of [Acrolein co-treated with methacrylaldehyde co-treated with alpha-pinene co-treated with Ozone]] which results in decreased expression of and results in increased oxidation of ZEB1 mRNA (PMID 32699268)
- [Acrolein co-treated with methacrylaldehyde co-treated with alpha-pinene co-treated with Ozone] results in increased oxidation of ZEB2 mRNA (PMID 32699268)
- [Air Pollutants results in increased abundance of [Acrolein co-treated with methacrylaldehyde co-treated with alpha-pinene co-treated with Ozone]] which results in increased oxidation of ZEB2 mRNA (PMID 32699268)
- [Acrolein co-treated with methacrylaldehyde co-treated with alpha-pinene co-treated with Ozone] results in increased expression of ZFAND1 mRNA (PMID 32699268)
- [Air Pollutants results in increased abundance of [Acrolein co-treated with methacrylaldehyde co-treated with alpha-pinene co-treated with Ozone]] which results in increased expression of ZFAND1 mRNA (PMID 32699268)
- [Acrolein co-treated with methacrylaldehyde co-treated with alpha-pinene co-treated with Ozone] results in increased oxidation of ZFAND2B mRNA (PMID 32699268)
- [Acrolein co-treated with methacrylaldehyde co-treated with Ozone] results in increased oxidation of ZFAND2B mRNA (PMID 32845096)
- [Air Pollutants results in increased abundance of [Acrolein co-treated with methacrylaldehyde co-treated with alpha-pinene co-treated with Ozone]] which results in increased oxidation of ZFAND2B mRNA (PMID 32699268)
- [Acrolein co-treated with methacrylaldehyde co-treated with alpha-pinene co-treated with Ozone] results in decreased expression of ZFAND5 mRNA (PMID 32699268)
- [Air Pollutants results in increased abundance of [Acrolein co-treated with methacrylaldehyde co-treated with alpha-pinene co-treated with Ozone]] which results in decreased expression of ZFAND5 mRNA (PMID 32699268)
- [Acrolein co-treated with methacrylaldehyde co-treated with alpha-pinene co-treated with Ozone] affects the expression of ZFAT mRNA (PMID 32699268)
- [Air Pollutants results in increased abundance of [Acrolein co-treated with methacrylaldehyde co-treated with alpha-pinene co-treated with Ozone]] which affects the expression of ZFAT mRNA (PMID 32699268)
- [Acrolein co-treated with methacrylaldehyde co-treated with alpha-pinene co-treated with Ozone] results in increased oxidation of ZFC3H1 mRNA (PMID 32699268)
- [Air Pollutants results in increased abundance of [Acrolein co-treated with methacrylaldehyde co-treated with alpha-pinene co-treated with Ozone]] which results in increased oxidation of ZFC3H1 mRNA (PMID 32699268)
- [Acrolein co-treated with methacrylaldehyde co-treated with alpha-pinene co-treated with Ozone] results in decreased expression of ZFP1 mRNA (PMID 32699268)
- [Air Pollutants results in increased abundance of [Acrolein co-treated with methacrylaldehyde co-treated with alpha-pinene co-treated with Ozone]] which results in decreased expression of ZFP1 mRNA (PMID 32699268)
- [Acrolein co-treated with methacrylaldehyde co-treated with alpha-pinene co-treated with Ozone] results in decreased expression of ZFP69 mRNA (PMID 32699268)
- [Acrolein co-treated with methacrylaldehyde co-treated with Ozone] results in decreased expression of ZFP69 mRNA (PMID 32845096)
- [Air Pollutants results in increased abundance of [Acrolein co-treated with methacrylaldehyde co-treated with alpha-pinene co-treated with Ozone]] which results in decreased expression of ZFP69 mRNA (PMID 32699268)
- [Acrolein co-treated with methacrylaldehyde co-treated with alpha-pinene co-treated with Ozone] affects the expression of ZFYVE19 mRNA (PMID 32699268)
- [Acrolein co-treated with methacrylaldehyde co-treated with Ozone] results in increased expression of ZFYVE19 mRNA (PMID 32845096)
- [Air Pollutants results in increased abundance of [Acrolein co-treated with methacrylaldehyde co-treated with alpha-pinene co-treated with Ozone]] which affects the expression of ZFYVE19 mRNA (PMID 32699268)
- [Acrolein co-treated with methacrylaldehyde co-treated with alpha-pinene co-treated with Ozone] results in decreased expression of and results in increased oxidation of ZFYVE26 mRNA (PMID 32699268)
- [Acrolein co-treated with methacrylaldehyde co-treated with Ozone] results in increased oxidation of ZFYVE26 mRNA (PMID 32845096)
- [Air Pollutants results in increased abundance of [Acrolein co-treated with methacrylaldehyde co-treated with alpha-pinene co-treated with Ozone]] which results in decreased expression of and results in increased oxidation of ZFYVE26 mRNA (PMID 32699268)
- [Acrolein co-treated with methacrylaldehyde co-treated with alpha-pinene co-treated with Ozone] results in decreased expression of ZFYVE27 mRNA (PMID 32699268)
- [Air Pollutants results in increased abundance of [Acrolein co-treated with methacrylaldehyde co-treated with alpha-pinene co-treated with Ozone]] which results in decreased expression of ZFYVE27 mRNA (PMID 32699268)
- [Acrolein co-treated with methacrylaldehyde co-treated with alpha-pinene co-treated with Ozone] results in increased oxidation of ZGPAT mRNA (PMID 32699268)
- [Air Pollutants results in increased abundance of [Acrolein co-treated with methacrylaldehyde co-treated with alpha-pinene co-treated with Ozone]] which results in increased oxidation of ZGPAT mRNA (PMID 32699268)
- [Acrolein co-treated with methacrylaldehyde co-treated with alpha-pinene co-treated with Ozone] results in decreased expression of ZHX3 mRNA (PMID 32699268)
- [Air Pollutants results in increased abundance of [Acrolein co-treated with methacrylaldehyde co-treated with alpha-pinene co-treated with Ozone]] which results in decreased expression of ZHX3 mRNA (PMID 32699268)
- [Acrolein co-treated with methacrylaldehyde co-treated with alpha-pinene co-treated with Ozone] results in increased oxidation of ZMAT2 mRNA (PMID 32699268)
- [Air Pollutants results in increased abundance of [Acrolein co-treated with methacrylaldehyde co-treated with alpha-pinene co-treated with Ozone]] which results in increased oxidation of ZMAT2 mRNA (PMID 32699268)
- [Acrolein co-treated with methacrylaldehyde co-treated with alpha-pinene co-treated with Ozone] results in increased oxidation of ZMIZ2 mRNA (PMID 32699268)
- [Air Pollutants results in increased abundance of [Acrolein co-treated with methacrylaldehyde co-treated with alpha-pinene co-treated with Ozone]] which results in increased oxidation of ZMIZ2 mRNA (PMID 32699268)
- [Acrolein co-treated with methacrylaldehyde co-treated with alpha-pinene co-treated with Ozone] results in increased oxidation of ZMYM3 mRNA (PMID 32699268)
